probable ATP-binding component of ABC transporter (PA3672)

Organism: Pseudomonas aeruginosa PAO1
Location: Cytoplasmic Membrane
Specific function: ATPase activity, ATP binding